EC 2.7.1.219: D-threonate 4-kinase

Class: Transferases (EC 2.-.-.-) > Transferring phosphorus-containing groups (EC 2.7.-.-) > Phosphotransferases with an alcohol group as acceptor (EC 2.7.1.-)
Reaction catalysed:
- D-threonate + ATP = 4-O-phospho-D-threonate + ADP + H(+)
Rhea reactions: D-threonate + ATP = 4-O-phospho-D-threonate + ADP + H(+) (RHEA:52388)
Comments:
- The enzyme, characterized from bacteria, is involved in a pathway for D-threonate catabolism.

Swiss-Prot proteins (4 in 4 organisms):
- Bordetella bronchiseptica (strain ATCC BAA-588 / NCTC 13252 / RB50) (Alcaligenes bronchisepticus): dtnK (A0A0H3LX82)
- Cupriavidus necator (strain ATCC 17699 / DSM 428 / KCTC 22496 / NCIMB 10442 / H16 / Stanier 337) (Ralstonia eutropha): dtnK (Q0K4F6)
- Pectobacterium atrosepticum (strain SCRI 1043 / ATCC BAA-672) (Erwinia carotovora subsp. atroseptica): dtnK (Q6D0N7)
- Salmonella typhimurium (strain LT2 / SGSC1412 / ATCC 700720): dtnK (Q8ZRS5)
